Pathway: L-threonine degradation via oxydo-reductase pathway
Organism: Escherichia coli O1:K1 / APEC

Class: Amino-acid degradation

Sub-pathway: glycine from L-threonine
Step 1 of 2: L-threonine 3-dehydrogenase, gene tdh (Ecok1_35990), UniProt A1AHF3, EC 1.1.1.103
  L-threonine + NAD(+) = (2S)-2-amino-3-oxobutanoate + NADH + H(+) [RHEA:13161]
  Cofactors: Zn(2+)
  Location: Cytoplasm
  Evidence for the pathway: by sequence model
